Pathway figure: Advances in the development of new biomarkers for Alzheimer’s disease
Paper: Advances in the development of new biomarkers for Alzheimer’s disease. Timofey O. Klyucherev, et al. Transl Neurodegener. 2022;11:25. PMC9027827, F3
Automatic matches of the figure's words to Homo sapiens gene names (unchecked): LPL, TNF, MIR31, MIR181C, CASP8, FADD, FAS, CDK5, BID, GSK3B, CASP3, CASP9, MIR132, PIGS, MTOR, CASP12
Automatic matches of the figure's words to Mus musculus gene names (unchecked): Lpl, Tnf, Mir31, Mir181c, Casp8, Fadd, Fas, Cdk5, Bid, Gsk3b, ras, cx, Casp3, Casp9, Mir132, Pigs, Ltp, Mtor, Casp12

Caption: Association of AD pathways with miRNAs with potential for diagnostic applications. As one of the key pathological pathways of AD development, Aβ has effects on the development of mitochondrial dysfunction, oxidative stress, and induction of the calcium signaling pathway. The calcium signaling pathway affects the development of apoptosis via lipid oxidation, protein oxidation, and DNA damage, leading to cell death. One of the mechanisms of neuronal damage is represented by hyperphosphorylated Tau protein, which causes neurofibrillary degeneration. The image also shows the effect of inflammatory factors on neuronal damage. TNF, tumor necrosis factor; TNFR, tumor necrosis factor receptor; IKK, IκB kinase; PKR, protein kinase R; JNK, c-Jun N-terminal kinase; RAGE, receptor for advanced glycation endproducts; MEK, mitogen-activated protein kinase; ERK1/2, extracellular signal-regulated kinases; NF-κB, nuclear factor kappa-light-chain-enhancer of activated B cells; IL, interleukin; mTOR, mechanistic target of rapamycin; VDCC, voltage-dependent calcium channel; Cdk5, cyclin dependent kinase 5; PP2B, protein phosphatase-2B; GSK3B, glycogen synthase kinase 3 beta; NMDAR, N-methyl-D-aspartate receptor; NOS, nitric oxide synthase; RyR, ryanodine receptors; PSEN, presenilin; SERCA, sarco/endoplasmic reticulum Ca2+-ATPase; FADD, Fas-associated protein with death domain; BID, BH3 interacting-domain death agonist; CytC, cytochrome complex; APP, amyloid precursor protein; APP-BP1, amyloid precursor protein-binding protein 1; BACE1, beta-site APP cleaving enzyme 1; Cx proteins I-V, electron transport chain enzymes (complexes I-IV) and the ATP synthase (complex V); ABAD, amyloid beta-binding alcohol dehydrogenase; CypD, mitochondrial peptidyl-prolyl cis–trans isomerase D
